MNXR170869: 2-Hydroxyglutarate:(acceptor) 2-oxidoreductase

Reaction: (R)-2-hydroxyglutarate + FAD = FADH2 + 2-oxoglutarate + 2 H(+)
Mass and charge balanced.
Compounds:
- (R)-2-hydroxyglutarate (MNXM1094088; chebi:15801), C5H6O5, charge -2, SMILES O=C([O-])CC[C@@H](O)C(=O)[O-]
- FAD (MNXM1364149; chebi:57692), C27H33N9O15P2, charge 0, SMILES CC1=CC2=C(C=C1C)N(C[C@H](O)[C@H](O)[C@H](O)COP(=O)(O)OP(=O)(O)OC[C@H]1O[C@@H](N3C=NC4=C3N=CN=C4N)[C@H](O)[C@@H]1O)C1=NC(=O)NC(=O)C1=N2
- FADH2 (MNXM1105762; chebi:58307), C27H33N9O15P2, charge -2, SMILES CC1=CC2=C(C=C1C)N(C[C@H](O)[C@H](O)[C@H](O)COP(=O)([O-])OP(=O)([O-])OC[C@H]1O[C@@H](N3C=NC4=C3N=CN=C4N)[C@H](O)[C@@H]1O)C1=C(N2)C(=O)NC(=O)N1
- 2-oxoglutarate (MNXM1368744; chebi:16810), C5H4O5, charge -2, SMILES O=C([O-])CCC(=O)C(=O)[O-]
- H(+) (MNXM1; mnx:PROTON), H, charge 1, SMILES [H+]
EC numbers: 1.1.99.2 (L-2-hydroxyglutarate dehydrogenase)

The same reaction in each source database:
- Rhea 57168: (R)-2-hydroxyglutarate + FAD + H(+) = FADH2 + 2-oxoglutarate
- ModelSEED rxn15407 (2-Hydroxyglutarate:(acceptor) 2-oxidoreductase; R03534): FAD + (R)-2-Hydroxyglutarate = 2-Oxoglutarate + FADH2
